A KEGG ortholog group

## Functional classification
  KEGG Orthology (KO) > Brite Hierarchies > Protein families: metabolism > Protein phosphatases and associated proteins
  Enzymes > 3. Hydrolases > 3.1  Acting on ester bonds > 3.1.3  Phosphoric-monoester hydrolases > 3.1.3.48  protein-tyrosine-phosphatase
  Protein phosphatases and associated proteins > Protein tyrosine phosphatases (PTPs) > Class I PTPs (Classical) > Receptor PTPs

The ortholog described above: receptor-type tyrosine-protein phosphatase H
KEGG ortholog K18034
Symbol: PTPRH, SAP1
EC: 3.1.3.48

## Genes in model organisms
  Homo sapiens (human): PTPRH
  Mus musculus (house mouse): Ptprh
  Rattus norvegicus (rat): Ptprh
  Danio rerio (zebrafish): ptprh, 569071

## Cross-references
  GO: 0005001

## References
  Walchli S et al. Sap-1/PTPRH activity is regulated by reversible dimerization. Biochem Biophys Res Commun 331:497-502 (2005) doi:10.1016/j.bbrc.2005.03.196
